receptor like protein tyrosine phosphatases rptps
Organism: Homo sapiens
Source: HPMR, functional category of intercellular communication
Parent category: receptor

Members (14):
1. PTPRD, PTPRE, PTPRF, PTPRG, PTPRH, PTPRJ, PTPRK, PTPRM, PTPRN2, PTPRO, PTPRS, PTPRT, PTPRU, PTPRZ1